Caption: Proposed mechanistic model for sex steroid-driven regulation of Pseudomonas aeruginosa virulence and persistence. (1) The polarity of the various sex steroid hormones influences their ability to diffuse across the P. aeruginosa (lipid bilayer) membrane with their degree of impact on membrane dynamics dependent on the diffusion rate. More polar molecules such as estriol (with lower hydrophobicity) diffuse more slowly and therefore are more likely to interact with lipopolysaccharides and proteins in the bacterial cell envelope compared to less polar molecules such as testosterone or ethinylestradiol (with higher hydrophobicity), which diffuse more rapidly through the bacterial membrane. (2) Interactions between polar sex steroids, membrane proteins, and lipopolysaccharides are sensed by surface signaling systems, including the muc operon (mucA/B), leading to (3) activation of the alginate biosynthetic pathway through the muc operon, (4) upregulation of downstream genes involved in surface sensing (pili, c-di-GMP) and quorum sensing (pqs, las, rhl, vfr), and (5) biofilm formation (polysaccharides, alginates). (6) The increased secretion of quorum sensing autoinducer (AI) molecules coupled to increased membrane protein production alters membrane composition and fluidity and promotes “lipid raft” formation and membrane stress-inducing (7) OMV release that dampens host inflammatory responses and further promotes bacterial persistence and tissue damage. (8) In chronic P. aeruginosa infection with “hormone-responsive” strains, the constant pressure exerted by sex steroids, particularly on the bacterial envelope, promotes adaptive change, which aims to protect the bacterium by creating defensive barriers such as alginates that surround bacterial cells, leading to mucoid conversion with bacterial persistence and poorer clinical outcomes. EE2, ethinylestradiol; T, testosterone; E3, estriol; TSDG.HCl, 17β-N,N-dimethylglycinate testosterone hydrochloride; OMV, outer membrane vesicle; LPS, lipopolysaccharides.
Paper: Sex Steroids Induce Membrane Stress Responses and Virulence Properties in Pseudomonas aeruginosa. Celine Vidaillac, et al. mBio. 2020 Sep-Oct;11(5):e01774-20. PMC7527723, F6
Pathway figure: Proposed mechanistic model for sex steroid-driven regulation of Pseudomonas aeruginosa virulence and persistence
